SynGO synapse annotation of Gria1
GO-CAM causal activity model. Organism: Rattus norvegicus.
Rationale: GluR1 detection with immuno EM postsynaptically in glutamatergic synapses in neostriatum 8/9/2017 Pim - Based on the known transmembrane topology of the protein, the "integral component of ... membrane" term was chosen. Experimental description: Nine rats were deeply anaesthetized (700 mg chloral hydrate / kg) and perfused transcardially with 200 mL of PBS, followed by 300 mL of 4% paraformaldehyde and 0.1% glutaraldehyde in 0.1 m phosphate- NaOH buffer, pH 7.4 (PB).
Gene products: Gria1

Annotated activities:
1. activity of Gria1 [PMID 15610164]
   occurs in: postsynaptic density membrane (part of glutamatergic synapse (part of striatum)) [PMID 15610164]